GINsim logical model, repository Gennappio/MicroCpy: NOV-TNBC-GLU-MODEL53-ATP-V8-pH-MCT1D-GLUT1D (part 2 of 2)

Logical model representing MAPK cascades activation following EGFR, FGFR3, TGFBR and DNA damage stimuli.
Proliferation, Apoptosis and Growth arrest outputs (in blue) provide a readout of the contributions of the three main MAPK pathways (ERK, p38, JNK) to cell fate decision.
Input signals are emphasised in pink, whereas the reference MAPK are emphasised in lila.

- p70: levels 0-1. RPS6KB1 = ribosomal protein S6 kinase, 70kDa, polypeptide 1 RPS6KB2 = ribosomal protein S6 kinase, 70kDa, polypeptide 2  VARIABLE: p70 (any isoform) phosphorylation level  PDK1 is a PI3K target, leading to activation of p70 (through phosphorylation) and subsequent cell growth. PMID:12040186  p70 activation requires both ERK cascade and PI3K/AKT cascade, at least in some cell types. PMID:11940578, PMID:10601235, PMID:11431469
- p14: levels 0-1. CDKN2A = cyclin-dependent kinase inhibitor 2A (melanoma, p16, inhibits CDK4)  VARIABLE: p14 activation level  MYC inhibits p16, whereas it activates p14. The MDM2 gene is transcriptionally inhibited by p14. PMID:17158541
- FOXO3: levels 0-1. FOXO3 = forkhead box O3  VARIABLE: FOXO3 phosphorylation level  JNK phosphorylates MST1 at serine 82, which leads to the enhancement of MST1 activation. The activation of MST1 phosphorylates FOXO3 at serine 207 and promotes cell death. PMID:20028971  FOXO3a promotes apoptosis through activation of PUMA. PMID:20978166  Phosphorylation of FOXO3 by Akt creates a binding site for the 14-3-3 family of proteins. The complex of FOXO3 and 14-3-3 is retained in the cytosol, blocking transcription of genes normally stimulated by FOXO3. PMID:12040186
- RAS: levels 0-1. HRAS = v-Ha-ras Harvey rat sarcoma viral oncogene homolog KRAS = v-Ki-ras2 Kirsten rat sarcoma viral oncogene homolog NRAS = neuroblastoma RAS viral (v-ras) oncogene homolog  VARIABLE: RAS (any isoform) phosphorylation level  Grb2 molecules recruit the nucleotide exchange factor SOS, leading to the activation of the Ras-MAPK signaling cascade. Most of the signals activating the ERK pathway are initiated through receptor-mediated activation of the small G-protein, Ras. Ras is a membrane-bound protein activated through the exchange of bound GDP to GTP. The process of activating Ras thereby requi
- SOS: levels 0-1. SOS1 = son of sevenless homolog 1 (Drosophila) SOS2 = son of sevenless homolog 2 (Drosophila)  VARIABLE: SOS (any isoform) recruitment by GRB2  Sos is recruited from the cytosol to the plasma membrane as a result of its constitutive interaction with Grb2. It is in an autoinhibited state. PMID:17496910  The signaling pathways activated by FGFRs substantially overlap with those activated by EGFRs. Grb2 molecules bound to FRS2 recruit the nucleotide exchange factor SOS, leading to the activation of the Ras-MAPK signaling cascade. The process of activating Ras requires the recruitment of proteins
- MDM2: levels 0-1. MDM2 = Mdm2, p53 E3 ubiquitin protein ligase homolog (mouse)  VARIABLE: MDM2 gene expression level  The Mdm2 protein is involved in an autoregulatory feedback loop with p53, thus controlling its activity. Increased p53 levels transactivate the MDM2 promoter causing its upregulation. The translated protein then binds to p53 and transports it to the proteasome for ubiquitin-mediated degradation. The resultant lowered p53 levels then reduce the levels of Mdm2. The MDM2 gene is, in turn, transcriptionally inhibited by p14, providing another fine level of control for p53 activity. PMID:17158541  Ef
- BCL2: levels 0-1. BCL2 = B-cell CLL/lymphoma 2  VARIABLE: BCL2 activation level (implies gene expression)  Modelling hypotheses: CREB is needed for BCL2 gene expression, AKT is needed for BCL2 activation.  DUSP1, FOS, BCL2 are CREB target genes. PMID:19815709  Akt phosphorylation of the apoptosis-inducing protein Bad creates a binding site for 14-3-3 proteins and prevents Bad from binding to Bcl-2 family members Bcl-2 and Bcl-XL, thus releasing them for a cell survival response. PMID:12040186
- TAK1: levels 0-1. MAP3K7 = mitogen-activated protein kinase kinase kinase 7  VARIABLE: TAK1 phosphorylation level  Activated TGFBR1/TGFBR2 complex attracts the TAB2/TAB3 proteins which promote activation of TAK1 (by phosphorylation), leading to activation of p38 and JNK. PMID:20060931
- MAP3K1_3: levels 0-1. MAP3K1 = mitogen-activated protein kinase kinase kinase 1 MAP3K2 = mitogen-activated protein kinase kinase kinase 2 MAP3K3 = mitogen-activated protein kinase kinase kinase 3  VARIABLE: MAP3K1/2/3 (any isoform) phosphorylation level  The GTP-dependent coupling of MEKK1 to Ras indicates that MEKK1 may be an effector for those agonists that recruit JNK through Ras-dependent mechanisms. MEKK1 selectively activates the endogenous JNK pathway. MEKK1 can activate MEK4 and MEK7 in vivo. MEKK2 and MEKK3 can activate JNK, p38 and ERK pathways. PMID:11274345
- PTEN: levels 0-1. PTEN = phosphatase and tensin homolog  VARIABLE: PTEN protein expression level  p53 induces transcription of the PTEN gene and elevates cellular levels of the PTEN protein, which in turn inhibits activation of Akt. PMID:12217521
- HIF1: levels 0-1
- LOX: levels 0-1
- VEGF: levels 0-1
- Oxygen_supply: levels 0-1; fixed
- Necrosis: levels 0-1
- FGF: levels 0-1
- TGFA: levels 0-1
- EGFRI: levels 0-1; fixed
- EGFRD: levels 0-1
- FGFRI: levels 0-1; fixed
- FGFRD: levels 0-1
- Glucose: levels 0-1. Extracellular glucose
- Glucose_supply: levels 0-1; fixed
- GLUT1: levels 0-1. GLUT1 = Glucose Transporter 1   HIF1-GLUT1:  GLUT1 can be upregulated by hypoxia in breast cancers (Gatenby, et al. 2007). GLUT1 is upregulated by HIF1 (Airley, et al. 2001; Hamann, et al. 2018; Lee, et al. 2020). GLUT1 expression is upregulated by HIF1, but GLUT1 translocation to membrane is not governed by HIF1, but GLUT1 translocation will be increased by decreased ATP level (Mamun, et al. 2020).  p53-GLUT1:  p53 loss of function could promote GLUT1 translocation to membrane, but p53- will not effect on GLUT1 expression level (Liu, et al. 2019; Zhang, et al. 2013).  p53 can inhibit the expr
- Growth_Inhibitor: levels 0-1; fixed
- GI: levels 0-1
- EGFRI_affinity: levels 0-1
- Cell_Glucose: levels 0-1. Glucose inside the cell
- G6P: levels 0-1. Glucose 6-Phosphate
- F6P: levels 0-1. Fructose 6-Phosphate
- F16BP: levels 0-1. Fructose 1,6-Bisphosphate
- GA3P: levels 0-1. Glyceraldehyde 3-phosphate
- BPG: levels 0-1. 1,3-Bisphosphoglycerate
- PG3: levels 0-1. 3-Phosphoglycerate
- PG2: levels 0-1. 2-Phosphoglycerate
- PEP: levels 0-1. Phosphoenolpyruvate
- Pyruvate: levels 0-1. Pyruvate is the end product of glycolysis.
- Cell_Lactate: levels 0-1. Lactate will be produced by aerobic glycolysis.    p53 mutation drives Warburg effect in which cancer cells predominantly use aerobic glycolysis (Liang, et al. 2013; Zhang, et al. 2013).     Hypoxic cells convert pyruvate to lactate (Denko 2008).  ------------------------------------------------------------------------------------------------------------------------------  Liang Y, Liu J, Feng Z. The regulation of cellular metabolism by tumor suppressor p53. Cell Biosci. 2013;3(1):9. Epub 2013/02/08. doi: 10.1186/2045-3701-3-9. PubMed PMID: 23388203; PubMed Central PMCID: PMCPMC3573943.  Zhang
- AcetylCoA: levels 0-1. Acetyl coenzyme A  Normoxic healthy cells will use this pathway to produe ATP.
- TCA: levels 0-1. TCA cycle (tricarboxylic acid cycle) or Krebs cycle,
- ETC: levels 0-1. Electron Transport Chain
- mitoATP: levels 0-1. ETC can produce 36 ATP.  Glycolysis alone can produce 2 ATP.
- PDH: levels 0-1. PDH = Pyruvate dehydrogenase   p53 activates PDH and then oxidative phosphorylation under normoxia (Liang, et al. 2013).  ---------------------------------------------------------------------------------------------------------------------------------- Liang Y, Liu J, Feng Z. The regulation of cellular metabolism by tumor suppressor p53. Cell Biosci. 2013;3(1):9. Epub 2013/02/08. doi: 10.1186/2045-3701-3-9. PubMed PMID: 23388203; PubMed Central PMCID: PMCPMC3573943.  LDHB positively regulates PDH  Hong et al. 2019. Lactic acidosis caused by repressed lactate dehydrogenase subunit B expression
- LDHA: levels 0-1. LDHA = Lactate dehydrogenase A (LDHA).   MYC and HIF1 can activate LDHA which facilitates Lactate production (Dang, et al. 2008; Hsieh, et al. 2015; Ooi and Gomperts 2015).  ------------------------------------------------------------------------------------------------------------------------------ Dang CV, Kim JW, Gao P, Yustein J. The interplay between MYC and HIF in cancer. Nat Rev Cancer. 2008;8(1):51-6. Epub 2007/11/30. doi: 10.1038/nrc2274. PubMed PMID: 18046334.  Hsieh AL, Walton ZE, Altman BJ, Stine ZE, Dang CV. MYC and metabolism on the path to cancer. Semin Cell Dev Biol. 2015;43:11
- cMET: levels 0-1. Negative feedback from PKC. An overview of the c-MET signaling pathway  Hass et al. c-Met expression and activity in urogenital cancers – novel aspects of signal transduction and medical implications, 2017.
- cMET_stimulus: levels 0-1; fixed
- cMETI: levels 0-1; fixed
- HGF: levels 0-1
- cMETD: levels 0-1
- glycoATP: levels 0-1
- ATP_Production_Rate: levels 0-1. ATP can be produced through both mitochondrial respiration and glycolysis
- MCT4: levels 0-1. MCT4-Monocarboxylate transporter 4 MCT4 exports lactic acids.
- MCT1: levels 0-1. MCT1-Monocarboxylate transporter 1 MCT1 imports lactic acids, oxygen is needed for lactate metabolism.  It is assumed that cell imports lactate only if it does not export lacate.
- LDHB: levels 0-1. LDHB-Lactate Dehydrogenase B LDHB facilitates lactate pryruvate conversion.
- Lactate: levels 0-1. Lactate exported to the envioranment.
- MCT1_stimulus: levels 0-1; fixed
- Proton: levels 0-1. H+ exported to the envioronment.
- MCT1I: levels 0-1; fixed
- MCT1D: levels 0-1
- GLUT1I: levels 0-1
- GLUT1D: levels 0-1

Logical rules
- Apoptosis: level 1 if not BCL2 and not ERK and FOXO3 and p53; otherwise 0
   inputs: ERK (inhibits), BCL2 (inhibits), FOXO3 (activates), p53 (activates)
   PMID 20978166, PMID 19641508, PMID 12792650, PMID 12040186
- Growth_Arrest: level 1 if p21; otherwise 0
   inputs: p21 (activates)
   PMID 8614832
- Proliferation: level 1 if p70 and MYC and not p21 and not Growth_Inhibitor and ATP_Production_Rate; otherwise 0
   inputs: Growth_Inhibitor (inhibits), MYC (activates), ATP_Production_Rate (activates), p70 (activates), p21 (inhibits)
   PMID 12040186, PMID 11805123, PMID 8614832
- ERK: level 1 if MEK1_2; otherwise 0
   inputs: MEK1_2 (activates)
   PMID 17496910, PMID 18039929, PMID 15173823, PMID 12792650, PMID 15187187, PMID 15239952
- p38: level 1 if (TAOK and MAP3K1_3) or (MAP3K1_3 and MTK1) or (TAOK and MTK1) or (TAK1 and MTK1) or (TAK1 and MAP3K1_3) or (TAK1 and TAOK) or ((TAOK or MTK1 or MAP3K1_3 or TAK1) and not DUSP1); otherwise 0
   inputs: DUSP1 (inhibits), MAP3K1_3 (activates), MTK1 (activates), TAK1 (activates), TAOK (activates)
   PMID 21614932, PMID 19436832, PMID 11274345, PMID 15187187, PMID 20506250, PMID 18039929
- JNK: level 1 if (TAOK and MAP3K1_3) or (MAP3K1_3 and MTK1) or (TAOK and MTK1) or (TAK1 and MTK1) or (TAK1 and MAP3K1_3) or (TAK1 and TAOK) or ((TAOK or MTK1 or MAP3K1_3 or TAK1) and not DUSP1); otherwise 0
   inputs: DUSP1 (inhibits), MAP3K1_3 (activates), MTK1 (activates), TAK1 (activates), TAOK (activates)
   PMID 21614932, PMID 19436832, PMID 20028971, PMID 11274345, PMID 20060931
- p53: level 1 if (ATM and p38) or ((ATM or p38) and not MDM2); otherwise 0
   inputs: p38 (activates), MDM2 (inhibits), ATM (activates)
   PMID 15140942, PMID 21614932, PMID 17158541, PMID 11274345, PMID 19641508, PMID 12217521
- p21: level 1 if not AKT and p53; otherwise 0
   inputs: AKT (inhibits), p53 (activates)
   PMID 11882383, PMID 17158541, PMID 8614832
- TGFBR: level 1 if TGFBR_stimulus; otherwise 0
   inputs: TGFBR_stimulus (activates)
   PMID 21614932, PMID 17673906
- EGFR: level 1 if (EGFR_stimulus or SPRY) and not (PKC or GRB2 or EGFRI_affinity); otherwise 0
   inputs: EGFRI_affinity (inhibits), EGFR_stimulus (activates), GRB2 (inhibits), SPRY (activates), PKC (inhibits)
   PMID 15567848, PMID 15173823, PMID 6321473, PMID 17496910, PMID 2472219
- FGFR: level 1 if FGFR_stimulus and not (GRB2 or PKC or FGFRI); otherwise 0
   inputs: FGFRI (inhibits), GRB2 (inhibits), FGFR_stimulus (activates), PKC (inhibits)
   PMID 15567848, PMID 11447289, PMID 1656221, PMID 9694798, PMID 8622701, PMID 14699054
- ATM: level 1 if DNA_damage; otherwise 0
   inputs: DNA_damage (activates)
   PMID 18235226, PMID 18855897, PMID 15140942
- TAOK: level 1 if ATM; otherwise 0
   inputs: ATM (activates)
   PMID 18855897, PMID 21614932
- MAX: level 1 if p38; otherwise 0
   inputs: p38 (activates)
   PMID 11274345
- GRB2: level 1 if EGFR or FRS2 or TGFBR or cMET; otherwise 0
   inputs: TGFBR (activates), EGFR (activates), FRS2 (activates), cMET (activates)
   PMID 17496910, PMID 15567848, PMID 11997436, PMID 17673906, PMID 11447289
- FRS2: level 1 if FGFR and not SPRY and not GRB2; otherwise 0
   inputs: GRB2 (inhibits), FGFR (activates), SPRY (inhibits)
   PMID 11447289, PMID 15173823, PMID 11997436
- PI3K: level 1 if GAB1 or (RAS and SOS); otherwise 0
   inputs: SOS (activates), GAB1 (activates), RAS (activates)
   PMID 15567848, PMID 15199124, PMID 21779497
- AP1: level 1 if JUN and (FOS or ATF2); otherwise 0
   inputs: FOS (activates), ATF2 (activates), JUN (activates)
   PMID 11274345, PMID 18039929
- PPP2CA: level 1 if p38; otherwise 0
   inputs: p38 (activates)
   PMID 18039929
- MEK1_2: level 1 if (RAF or MAP3K1_3) and not (PPP2CA or AP1); otherwise 0
   inputs: PPP2CA (inhibits), MAP3K1_3 (activates), AP1 (inhibits), RAF (activates)
   PMID 17496910, PMID 18039929
- DUSP1: level 1 if CREB; otherwise 0
   inputs: CREB (activates)
   PMID 19815709, PMID 19436832
- MYC: level 1 if (MSK and MAX) or (MSK and AKT); otherwise 0
   inputs: AKT (activates), MAX (activates), MSK (activates)
   PMID 17158541, PMID 11274345, PMID 12040186, PMID 11805123
- AKT: level 1 if PDK1 and not PTEN; otherwise 0
   inputs: PTEN (inhibits), PDK1 (activates)
   PMID 15567848, PMID 12040186, PMID 11882383, PMID 10869359, PMID 11850850, PMID 12217521
- PLCG: level 1 if EGFR or FGFR or cMET; otherwise 0
   inputs: FGFR (activates), EGFR (activates), cMET (activates)
   PMID 1656221, PMID 2472219, PMID 15567848, PMID 17496910, PMID 16488589
- PKC: level 1 if PLCG; otherwise 0
   inputs: PLCG (activates)
   PMID 15567848, PMID 6321473, PMID 8321321, PMID 9694798, PMID 8622701, PMID 14699054
- GADD45: level 1 if SMAD or p53; otherwise 0
   inputs: SMAD (activates), p53 (activates)
   PMID 21614932, PMID 11274345
- ELK1: level 1 if ERK or JNK or p38; otherwise 0
   inputs: ERK (activates), p38 (activates), JNK (activates)
   PMID 16393692, PMID 20506250, PMID 11274345
- FOS: level 1 if ERK and RSK and (ELK1 or CREB); otherwise 0
   inputs: ERK (activates), CREB (activates), RSK (activates), ELK1 (activates)
   PMID 11274345, PMID 19815709, PMID 16393692
- ATF2: level 1 if JNK or p38; otherwise 0
   inputs: p38 (activates), JNK (activates)
   PMID 11274345
- JUN: level 1 if JNK; otherwise 0
   inputs: JNK (activates)
   PMID 11274345
- MSK: level 1 if ERK or p38; otherwise 0
   inputs: ERK (activates), p38 (activates)
   PMID 15187187, PMID 17158541
- CREB: level 1 if MSK; otherwise 0
   inputs: MSK (activates)
   PMID 15187187, PMID 19815709
- RSK: level 1 if ERK; otherwise 0
   inputs: ERK (activates)
   PMID 15239952, PMID 16393692, PMID 9242373
- SMAD: level 1 if TGFBR; otherwise 0
   inputs: TGFBR (activates)
   PMID 21614932
- MTK1: level 1 if GADD45; otherwise 0
   inputs: GADD45 (activates)
   PMID 21614932
- SPRY: level 1 if ERK; otherwise 0
   inputs: ERK (activates)
   PMID 15173823
- RAF: level 1 if (RAS or PKC) and not (ERK or AKT); otherwise 0
   inputs: ERK (inhibits), AKT (inhibits), PKC (activates), RAS (activates)
   PMID 17496910, PMID 8321321, PMID 18039929, PMID 19933846
- GAB1: level 1 if GRB2 or PI3K; otherwise 0
   inputs: GRB2 (activates), PI3K (activates)
   PMID 15567848, PMID 15199124
- PDK1: level 1 if PI3K or HIF1 or MYC; otherwise 0
   inputs: MYC (activates), HIF1 (activates), PI3K (activates)
   PMID 12040186
- p70: level 1 if PDK1 and ERK; otherwise 0
   inputs: ERK (activates), AKT (activates), PDK1 (activates)
   PMID 12040186, PMID 11940578, PMID 10601235, PMID 11431469
- p14: level 1 if MYC; otherwise 0
   inputs: MYC (activates)
   PMID 17158541
- FOXO3: level 1 if JNK and not AKT; otherwise 0
   inputs: AKT (inhibits), JNK (activates)
   PMID 20028971, PMID 20978166, PMID 12040186
- RAS: level 1 if SOS or PLCG; otherwise 0
   inputs: PLCG (activates), SOS (activates)
   PMID 18039929, PMID 11274345, PMID 21779497, PMID 16488589
- SOS: level 1 if GRB2 and not RSK; otherwise 0
   inputs: GRB2 (activates), RSK (inhibits)
   PMID 17496910, PMID 18039929, PMID 21779497, PMID 9242373
- MDM2: level 1 if (p53 or AKT) and not p14; otherwise 0
   inputs: AKT (activates), p14 (inhibits), p53 (activates)
   PMID 17158541, PMID 11850850
- BCL2: level 1 if CREB and AKT; otherwise 0
   inputs: AKT (activates), CREB (activates)
   PMID 19815709, PMID 12040186
- TAK1: level 1 if TGFBR; otherwise 0
   inputs: TGFBR (activates)
   PMID 20060931
- MAP3K1_3: level 1 if RAS; otherwise 0
   inputs: RAS (activates)
   PMID 11274345
- PTEN: level 1 if p53; otherwise 0
   inputs: p53 (activates)
   PMID 12217521
- HIF1: level 1 if p70 and ERK and not Oxygen_supply; otherwise 0
   inputs: ERK (activates), p70 (activates), Oxygen_supply (activates)
- LOX: level 1 if HIF1; otherwise 0
   inputs: HIF1 (activates)
- VEGF: level 1 if HIF1; otherwise 0
   inputs: HIF1 (activates)
- Necrosis: level 1 if not Oxygen_supply and not Cell_Glucose; otherwise 0
   inputs: Cell_Glucose (inhibits), Oxygen_supply (inhibits)
- TGFA: level 1 if HIF1; otherwise 0
   inputs: HIF1 (activates)
- GLUT1: level 1 if (HIF1 or not p53 or MYC) and not GLUT1I; otherwise 0
   inputs: GLUT1I (inhibits), MYC (activates), HIF1 (activates), p53 (inhibits)
- EGFRI_affinity: level 1 if EGFRI; otherwise 0
   inputs: EGFRI (activates)
- Cell_Glucose: level 1 if GLUT1 and Glucose_supply; otherwise 0
   inputs: Glucose_supply (activates), GLUT1 (activates)
- G6P: level 1 if Cell_Glucose; otherwise 0
   inputs: Cell_Glucose (activates)
- F6P: level 1 if G6P; otherwise 0
   inputs: G6P (activates)
- F16BP: level 1 if F6P; otherwise 0
   inputs: F6P (activates)
- GA3P: level 1 if F16BP; otherwise 0
   inputs: F16BP (activates)
- BPG: level 1 if GA3P; otherwise 0
   inputs: GA3P (activates)
- PG3: level 1 if BPG; otherwise 0
   inputs: BPG (activates)
- PG2: level 1 if PG3; otherwise 0
   inputs: PG3 (activates)
- PEP: level 1 if PG2; otherwise 0
   inputs: PG2 (activates)
- Pyruvate: level 1 if PEP or (LDHB and Cell_Lactate); otherwise 0
   inputs: PEP (activates), LDHB (activates), Cell_Lactate (activates)
- Cell_Lactate: level 1 if (Pyruvate and LDHA) or (Pyruvate and not p53) or MCT1; otherwise 0
   inputs: Pyruvate (activates), LDHA (activates), MCT1 (activates), p53 (inhibits)
- AcetylCoA: level 1 if Pyruvate and PDH; otherwise 0
   inputs: Pyruvate (activates), PDH (activates)
- TCA: level 1 if AcetylCoA; otherwise 0
   inputs: AcetylCoA (activates)
- ETC: level 1 if TCA and Oxygen_supply; otherwise 0
   inputs: TCA (activates), Oxygen_supply (activates)
- mitoATP: level 1 if ETC; otherwise 0
   inputs: ETC (activates)
- PDH: level 1 if not PDK1 or p53 or LDHB; otherwise 0
   inputs: LDHB (activates), PDK1 (inhibits), p53 (activates)
- LDHA: level 1 if HIF1 and MYC; otherwise 0
   inputs: MYC (activates), HIF1 (activates)
- cMET: level 1 if cMET_stimulus and not (PKC or cMETI); otherwise 0
   inputs: cMETI (inhibits), cMET_stimulus (activates), PKC (inhibits)
- glycoATP: level 1 if PEP and not LDHB; otherwise 0
   inputs: PEP (activates), LDHB (inhibits)
- ATP_Production_Rate: level 1 if mitoATP or glycoATP; otherwise 0
   inputs: mitoATP (activates), glycoATP (activates)
- MCT4: level 1 if Cell_Lactate and not MCT1; otherwise 0
   inputs: MCT1 (inhibits), Cell_Lactate (activates)
- MCT1: level 1 if Oxygen_supply and MCT1_stimulus and not MCT1I; otherwise 0
   inputs: MCT1_stimulus (activates), Oxygen_supply (activates), MCT1I (inhibits)
- LDHB: level 1 if MCT1; otherwise 0
   inputs: MCT1 (activates)
- Lactate: level 1 if MCT4; otherwise 0
   inputs: MCT4 (activates)
- Proton: level 1 if MCT4; otherwise 0
   inputs: MCT4 (activates)